ModelSEED model template for human. Each reaction is followed by the functional roles that bring it into a model.

Chorismate <=> Isochorismate (rxn01258; conditional)
  requires: Menaquinone-specific isochorismate synthase (EC 5.4.4.2) OR Isochorismate synthase (EC 5.4.4.2) of siderophore biosynthesis OR Isochorismate synthase (EC 5.4.4.2) OR isochorismate synthase (EC 5.4.4.2)
H2O + Isochorismate => Pyruvate + 2,3-Dihydroxy-2,3-dihydrobenzoate (rxn02177; conditional)
  requires: Isochorismatase (EC 3.3.2.1) [enterobactin] siderophore OR Isochorismatase (EC 3.3.2.1)
NAD + 2,3-Dihydroxy-2,3-dihydrobenzoate => NADH + H+ + 2,3-Dihydroxybenzoate (rxn01094; conditional)
  requires: 2,3-dihydro-2,3-dihydroxybenzoate dehydrogenase (EC 1.3.1.28) [enterobactin] siderophore
Isochorismate => Pyruvate + SALC (rxn04454; conditional)
  requires: Spore photoproduct lyase (EC 4.1.99.-)

Name of this pathway: Biosynthesis of siderophore group nonribosomal peptides